MNXR183359: L-leucyl-tRNALeu:L-leucyl-tRNALeu leucyltransferase (cyclizing)

Reaction: cyclo(L-leucyl-L-leucyl) (MNXM104156) + 2 a tRNALeu (MNXM90880) = 2 L-Leucyl-tRNA (MNXM739507)
Not balanced or not checked.
EC numbers: 2.3.2.22 (cyclo(L-leucyl-L-leucyl) synthase)

The same reaction in each source database:
- ModelSEED rxn40167 (L-leucyl-tRNALeu:L-leucyl-tRNALeu leucyltransferase (cyclizing)): 2 L-Leucyl-tRNA = 2 tRNA(Leu) + Cyclo(L-leucyl-L-leucyl)
